EC 1.14.13.184: protopanaxadiol 6-hydroxylase (BRENDA)
Class: Oxidoreductases > Acting on paired donors, with incorporation or reduction of molecular oxygen > With NADH or NADPH as one donor, and incorporation of one atom of oxygen into the other donor
Synonyms: CYP6H, CYP716A53v2, protopanaxatriol synthase